SCFD1 (sec1 family domain containing 1)
Signalling relations curated in SPIKE. Organism: Homo sapiens.

Upstream: ATM regulates (effect not stated) SCFD1 by phosphorylation [Matsuoka 2007, PMID 17525332]
Interacts with: DLST (IP) [PMID 16169070]; UVRAG (IP) [PMID 20562859]; VCL (IP) [PMID 16189514]; XRN2 (IP) [PMID 16189514]; USP22 (IP) [PMID 16169070]; PPBP (IP) [PMID 16169070]; NSF (IP) [PMID 20562859]